Solute carrier family 22 member 6 (SLC22A6, UniProt Q4U2R8)

Organism: Homo sapiens

Function
Involved in the renal elimination of endogenous and exogenous organic anions. Functions as organic anion exchanger when the uptake of one molecule of organic anion is coupled with an efflux of one molecule of endogenous dicarboxylic acid (glutarate, ketoglutarate, etc). Mediates the sodium-independent uptake of 2,3-dimercapto-1-propanesulfonic acid (DMPS). Mediates the sodium-independent uptake of p- aminohippurate (PAH), ochratoxin (OTA), acyclovir (ACV), 3'-azido- 3-'deoxythymidine (AZT), cimetidine (CMD), 2,4-dichloro- phenoxyacetate (2,4-D), hippurate (HA), indoleacetate (IA), indoxyl sulfate (IS) and 3-carboxy-4-methyl-5-propyl-2- furanpropionate (CMPF), cidofovir, adefovir, 9-(2- phosphonylmethoxyethyl) guanine (PMEG), 9-(2- phosphonylmethoxyethyl) diaminopurine (PMEDAP) and edaravone sulfate. PAH uptake is inhibited by p- chloromercuribenzenesulphonate (PCMBS), diethyl pyrocarbonate (DEPC), sulindac, diclofenac, carprofen, glutarate and okadaic acid. PAH uptake is inhibited by benzothiazolylcysteine (BTC), S-chlorotrifluoroethylcysteine (CTFC), cysteine S-conjugates S-dichlorovinylcysteine (DCVC), furosemide, steviol, phorbol 12-myristate 13-acetate (PMA), calcium ionophore A23187, benzylpenicillin, furosemide, indomethacin, bumetamide, losartan, probenecid, phenol red, urate, and alpha-ketoglutarate

Transport
Methyclothiazide: Cytosol => Extracellular Space; transporter in Cell Membrane
Organic Anion: Cytosol => Extracellular Space
Bumetanide: Cytosol => Extracellular Space; transporter in Cell Membrane
Chlorothiazide: Cytosol => Extracellular Space; transporter in Cell Membrane
Polythiazide: Cytosol => Extracellular Space; transporter in Cell Membrane
Bendroflumethiazide: Cytosol => Extracellular Space; transporter in Cell Membrane
Quinethazone: Cytosol => Extracellular Space; transporter in Cell Membrane
Ethacrynic acid: Cytosol => Extracellular Space; transporter in Cell Membrane
Hydrochlorothiazide: Cytosol => Extracellular Space; transporter in Cell Membrane
Cyclothiazide: Cytosol => Extracellular Space; transporter in Cell Membrane
Metolazone: Cytosol => Extracellular Space; transporter in Cell Membrane
Hydroflumethiazide: Cytosol => Extracellular Space; transporter in Cell Membrane
Indapamide: Cytosol => Extracellular Space; transporter in Cell Membrane
Furosemide: Cytosol => Extracellular Space; transporter in Cell Membrane
Torasemide: Cytosol => Extracellular Space; transporter in Cell Membrane
Trichlormethiazide: Cytosol => Extracellular Space; transporter in Cell Membrane
Chlorthalidone: Cytosol => Extracellular Space; transporter in Cell Membrane
Ibuprofen: Extracellular Space => Cytoplasm; transporter in Cell Membrane
Piroxicam: Extracellular Space => Cytoplasm (Active); transporter in Cell Membrane
Captopril: Cytoplasm => Cell Membrane; transporter in Cell Membrane
Captopril: Cell Membrane => Cytoplasm; transporter in Cell Membrane
Zidovudine: Extracellular Space => Cytoplasm (Active); transporter in Cell Membrane